# 1,2-Bis(chloromethoxy)ethane
KEGG compound C19348

Properties:
- Formula: C4H8Cl2O2
- Exact mass: 157.9901
- Mol weight: 159.0111

Cross-references:
- CAS: 13483-18-6
- PubChem: 124490020
- ChEBI: 82407
